# peptidoglycan DL-endopeptidase RipA
KEGG ortholog K21473
Symbol: ripA
EC: 3.4.-.-

[Functional classification]
- KEGG Orthology (KO) > Brite Hierarchies > Protein families: metabolism > Peptidases and inhibitors
- KEGG Orthology (KO) > Brite Hierarchies > Protein families: metabolism > Peptidoglycan biosynthesis and degradation proteins
- Peptidases and inhibitors > Cysteine peptidases > Family C40
- Peptidoglycan biosynthesis and degradation proteins > Peptidoglycan biosynthesis and degradation > Endopeptidase

[Genes in model organisms]
- Mycobacterium tuberculosis H37Rv: ripA

[Cross-references]
- COG: COG0791 COG4942

[References]
- Both D et al. Peptidoglycan remodeling in Mycobacterium tuberculosis: comparison of structures and catalytic activities of RipA and RipB. J Mol Biol 413:247-60 (2011) doi:10.1016/j.jmb.2011.08.014
